# exopolysaccharide,lipopolysaccharide,capsule polysaccharide biosynthesis locus of Nitrosospira multiformis (PUL0281)

Experimentally studied polysaccharide utilization locus (dbCAN-PUL).
Substrate: exopolysaccharide,lipopolysaccharide,capsule polysaccharide
Direction: biosynthesis
Organism: Nitrosospira multiformis
Genome: NC_007614.1, 286146-315273
Loci: Nmul_A0264-Nmul_A0292
Evidence: comparative genomics
PMID: 18390676
CAZyme families: GT2,GT4,GT4
Paper: Complete genome sequence of Nitrosospira multiformis, an ammonia-oxidizing bacterium from the soil environment. 18390676, Appl Environ Microbiol. 2008 Jun;74(11):3559-72. doi: 10.1128/AEM.02722-07. Epub 2008 Apr 4.

The complete genome of the ammonia-oxidizing bacterium Nitrosospira multiformis (ATCC 25196(T)) consists of a circular chromosome and three small plasmids totaling 3,234,309 bp and encoding 2,827 putative proteins. Of the 2,827 putative proteins, 2,026 proteins have predicted functions and 801 are without conserved functional domains, yet 747 of these have similarity to other predicted proteins in databases. Gene homologs from Nitrosomonas europaea and Nitrosomonas eutropha were the best match for 42% of the predicted genes in N. multiformis. The N. multiformis genome contains three nearly identical copies of amo and hao gene clusters as large repeats. The features of N. multiformis that distinguish it from N. europaea include the presence of gene clusters encoding urease and hydrogenase, a ribulose-bisphosphate carboxylase/oxygenase-encoding operon of distinctive structure and phylogeny, and a relatively small complement of genes related to Fe acquisition. Systems for synthesis of a pyoverdine-like siderophore and for acyl-homoserine lactone were unique to N. multiformis among the sequenced genomes of ammonia-oxidizing bacteria. Gene clusters encoding proteins associated with outer membrane and cell envelope functions, including transporters, porins, exopolysaccharide synthesis, capsule formation, and protein sorting/export, were abundant. Numerous sensory transduction and response regulator gene systems directed toward sensing of the extracellular environment are described. Gene clusters for glycogen, polyphosphate, and cyanophycin storage and utilization were identified, providing mechanisms for meeting energy requirements under substrate-limited conditions. The genome of N. multiformis encodes the core pathways for chemolithoautotrophy along with adaptations for surface growth and survival in soil environments.

Genes in order:

NMUL_RS01400 (rfbB), 1-1062 (+)
NMUL_RS01405 (rfbD), 1062-1964 (+)
NMUL_RS01410 (rfbA), 1961-2848 (+)
NMUL_RS01415 (rfbC), 2845-3396 (+)
NMUL_RS01420, 3504-4607 (+)
NMUL_RS01430, 5109-6389 (+)
NMUL_RS01435 (tviC), 6407-7459 (+)
NMUL_RS01440, 7504-8118 (-): signal transduction protein, TPR_2
NMUL_RS01445, 8360-9235 (-)
NMUL_RS01450, 9235-10080 (-)
NMUL_RS01455, 10083-10334 (-)
NMUL_RS01465, 10738-12213 (+)
NMUL_RS01470, 12736-13857 (+): CAZyme, GT2 + GT2_Glycos_transf_2
NMUL_RS01475, 14089-15381 (+): transporter, TC 9.B.142.9.3
NMUL_RS01480, 15588-16538 (+): transporter, TC 4.D.2.1.9
NMUL_RS01485, 16636-17352 (+)
NMUL_RS01490, 17404-17829 (+)
NMUL_RS01495, 17845-19623 (+)
NMUL_RS01500, 19641-19868 (+)
NMUL_RS01505, 19865-20545 (+)
NMUL_RS01510, 20558-21286 (+)
NMUL_RS01515, 21286-21648 (+)
NMUL_RS01520, 21726-22523 (+)
NMUL_RS01525 (rffA), 22531-23655 (+)
NMUL_RS01530, 23786-25003 (+): CAZyme, GT4
NMUL_RS01535, 25000-26112 (+): CAZyme, GT4
NMUL_RS01540, 26135-27496 (+)
NMUL_RS01545, 27629-29128 (+)